AP4E1: pathway-derived functional interactions
Reactome functional interaction network. Organism: Homo sapiens.

AP4E1 is functionally linked, without direction, to [same complex, shared input] APP.
AP4E1 is functionally linked, without direction, to [same complex] AP4B1, AP4M1, AP4S1.